Pathway: L-arginine degradation via ADI pathway
Organism: Streptococcus pyogenes serotype M28 (strain MGAS6180)

Class: Amino-acid degradation

Sub-pathway: carbamoyl phosphate from L-arginine
Step 1 of 2: Arginine deiminase, gene arcA (M28_Spy1213), UniProt Q48SI7, EC 3.5.3.6
  L-arginine + H2O = L-citrulline + NH4(+) [RHEA:19597]
  Location: Cytoplasm
  Evidence for the pathway: by sequence model
